parasporin
Homo sapiens, Comparative Toxicogenomics Database, MeSH C412914

Parasporin results in increased expression of mRNA:
- CASP3, CASP9 (PMID 30708936)

Effects on cell and tissue processes:
- parasporin results in increased negative regulation of cell population proliferation, in HeLa Cells (PMID 30708936)
- parasporin results in increased positive regulation of apoptotic process, in HeLa Cells (PMID 30708936)
